Profile of crosstalk between glucose and lipid metabolic disturbance and diabetic cardiomyopathy: Inflammation and oxidative stress
Profile of crosstalk between glucose and lipid metabolic disturbance and diabetic cardiomyopathy: Inflammation and oxidative stress. Meng-Yuan Chen, et al. Front Endocrinol (Lausanne). 2022;13:983713. PMC9521548, F2

Potential pathways by which glycometabolism disorder damages the diabetic heart. Insulin resistance promotes the internalization of glucose transporter 4 (GLUT4) that means the decrease of transmembrane GLUT4 to inhibit glucose uptake in the diabetic cardiomyocyte. Oxidative stress and inflammation induced by the disturbance of glycometabolism involve the activation of three major pathways: sorbitol pathway, advanced glycation end-products (AGEs)/receptor of AGE (RAGE) and hexosamine pathway. (A) Up-regulation of sorbitol pathway augments oxidative stress through decreasing the reduced glutathione (GSH) and increasing reactive oxygen species (ROS), which causes nuclear factor κ-light-chain-enhancer of activated B cells (NF-κB)-induced inflammation. (B) Hyperglycemia boosts the formation AGEs and activates the AGE/RAGE system, which results in extracellular matrix (ECM) cross-linking, cardiac remodeling, nitric oxide (NO) inactivation and oxidative stress. (C) Up-regulation of hexosamine biosynthesis in diabetes leads to O-linked N-acetylglucosamine glycosylation (O-GlcNAcylation) modification of proteins, producing O-GlcNAc-A20, endothelial NO synthase (eNOS), Sp1 and NF-κB. O-GlcNAcylation of A20 accelerates its ubiquitination and proteasomal degradation resulting in inflammation. O-GlcNAcylation of Sp1 and NF-κB activate the transcriptional function to up-regulate pro-inflammatory and pro-fibrogenic factors. O-GlcNAc-eNOS decreases NO formation while increases superoxide anion (O2-) production. In addition, hyperglycemia may also activate protein kinase C (PKC), directly through de novo synthesis of diacylglycerol (DAG) and indirectly through increased flux of sorbitol pathway and hexosamine pathway, to promote inflammation and oxidative stress. All these glycometabolism disorders result in cardiac remodeling and dysfunction in diabetes. AR, aldose reductase; F-6-P, fructose 6-phosphate; GFAT, glutamine-fructose-6-phosphate amidotransferase; Glucosamine-6-P, glucosamine-6-phosphate; GSSH, oxidized glutathione; IKK, IκB kinase; NADH/NAD+, reduced/oxidized form of nicotinamide adenine dinucleotide; NADP+, nicotinamide adenine dinucleotide phosphate; NADPH, reduced form of NADP+; ONOO-, peroxynitrite; TLR4, toll-like receptor 4; UDP-GlcNAc, UDP-N-acetylglucosamine.
